Pathway: L-tryptophan biosynthesis
Organism: Pseudomonas aeruginosa (strain ATCC 15692 / DSM 22644 / CIP 104116 / JCM 14847 / LMG 12228 / 1C / PRS 101 / PAO1)

Class: Amino-acid biosynthesis

Sub-pathway: L-tryptophan from chorismate
Step 1 of 5: Anthranilate synthase component 1, gene trpE (PA0609), UniProt P20580, EC 4.1.3.27
  chorismate + L-glutamine = anthranilate + pyruvate + L-glutamate + H(+) [RHEA:21732]
  Cofactors: Mg(2+)
  Regulation: Feedback inhibited by tryptophan.
  Function: Part of a heterotetrameric complex that catalyzes the two-step biosynthesis of anthranilate, an intermediate in the biosynthesis of L-tryptophan (PubMed:2105306, PubMed:23449919). In the first step, the glutamine-binding beta subunit (TrpG) of anthranilate synthase (AS) provides the glutamine amidotransferase activity which generates ammonia as a substrate that, along with chorismate, is used in the second step, catalyzed by the large alpha subunit of AS (TrpE) to produce anthranilate. In the absence of TrpG, TrpE can synthesize anthranilate directly from chorismate and high concentrations of ammonia (By similarity).
  Evidence for the pathway: experimental (PMID:23449919, PMID:2105306)
Step 1 of 5: Anthranilate synthase component 2, gene trpG (PA0649), UniProt P20576, EC 4.1.3.27
  chorismate + L-glutamine = anthranilate + pyruvate + L-glutamate + H(+) [RHEA:21732]
  Evidence for the pathway: experimental (PMID:23449919, PMID:2105306)
Step 2 of 5: Anthranilate phosphoribosyltransferase, gene trpD (PA0650), UniProt P20574, EC 2.4.2.18
  N-(5-phospho-beta-D-ribosyl)anthranilate + diphosphate = 5-phospho-alpha-D-ribose 1-diphosphate + anthranilate [RHEA:11768]
  Cofactors: Mg(2+)
  Evidence for the pathway: by sequence model
Step 3 of 5: N-(5'-phosphoribosyl)anthranilate isomerase, gene trpF (PA3113), UniProt Q59649, EC 5.3.1.24
  N-(5-phospho-beta-D-ribosyl)anthranilate = 1-(2-carboxyphenylamino)-1-deoxy-D-ribulose 5-phosphate [RHEA:21540]
Step 4 of 5: Indole-3-glycerol phosphate synthase, gene trpC (PA0651), UniProt P20577, EC 4.1.1.48
  1-(2-carboxyphenylamino)-1-deoxy-D-ribulose 5-phosphate + H(+) = (1S,2R)-1-C-(indol-3-yl)glycerol 3-phosphate + CO2 + H2O [RHEA:23476]
Step 5 of 5: Tryptophan synthase alpha chain, gene trpA (PA0035), UniProt P07344, EC 4.2.1.20
  (1S,2R)-1-C-(indol-3-yl)glycerol 3-phosphate + L-serine = D-glyceraldehyde 3-phosphate + L-tryptophan + H2O [RHEA:10532]
  Function: The alpha subunit is responsible for the aldol cleavage of indoleglycerol phosphate to indole and glyceraldehyde 3-phosphate.
  Evidence for the pathway: by sequence model
Step 5 of 5: Tryptophan synthase beta chain, gene trpB (PA0036), UniProt P07345, EC 4.2.1.20
  (1S,2R)-1-C-(indol-3-yl)glycerol 3-phosphate + L-serine = D-glyceraldehyde 3-phosphate + L-tryptophan + H2O [RHEA:10532]
  Cofactors: pyridoxal 5'-phosphate
  Function: The beta subunit is responsible for the synthesis of L-tryptophan from indole and L-serine.
